# BRD7
Type: protein
Organism: Homo sapiens
Identifier: Q9NPI1
Protein name: Bromodomain-containing protein 7

Targets:
1. BRD7 is a component of SWI/SNF ACTL6B varian (complex). PMID 30397315
2. BRD7 increases the expression of BRD2 by transcriptional regulation (indirect). PMID 12600283
3. BRD7 increases the expression of BRD3 by transcriptional regulation (indirect). PMID 12600283